Protein: RHBG (Rh family B glycoprotein)
Species: Homo sapiens
Database: PhosphoSitePlus regulatory sites
Protein type: Membrane protein, integral; Membrane protein, multi-pass; Transporter; Transporter, SLC family
UniProt: Q9H310

Modified sites with a known effect (1):
- Y429 phosphorylation: SPPDSQHyEDQVHWQ | function: intracellular localization; activity, inhibited | PMID 18635543
